# HNRNPM
Organism: Homo sapiens
Identifier: P52272
Protein name: Heterogeneous nuclear ribonucleoprotein M

Regulation collected from pathway and interaction resources:
- CDC5L (Cell division cycle 5-like protein) activates HNRNPM [IntAct, Lit-BM-17, SIGNOR; PMID 20467437]
- MAP3K1 (Mitogen-activated protein kinase kinase kinase 1) acts on HNRNPM [PhosphoPoint, SPIKE; PMID 14743216]
- MAP3K14 (Mitogen-activated protein kinase kinase kinase 14) acts on HNRNPM [PhosphoPoint, SPIKE; PMID 14743216]
- PLRG1 (Pleiotropic regulator 1) activates HNRNPM [IntAct, Lit-BM-17, SIGNOR; PMID 20467437]
- TBK1 (Serine/threonine-protein kinase TBK1) acts on HNRNPM [PhosphoPoint, SPIKE; PMID 14743216]
- Signalling regulators without a cited paper, each acts on HNRNPM: ATM [SPIKE]; CHEK1 [HPRD, PhosphoSite, iPTMnet]
- AR (Androgen receptor) regulates transcription of HNRNPM [HTRIdb; PMID 20610535]
- Phosphorylation at Ser432 by CHEK1 [HPRD, PhosphoSite]
- Binding partners, no direction known: APC [SPIKE; PMID 20936779]; CEACAM5 [HPRD, SPIKE; PMID 11406629, 16189514]; HNRNPF [HuRI, IntAct, SPIKE; PMID 25416956, 32296183, 16713569]; HNRNPH1 [HINT, HuRI, IntAct; PMID 35271311, 32296183]; LMO2 [HuRI, IntAct; PMID 21988832, 25416956]; LMO3 [HPRD, SPIKE; PMID 16189514, 16713569]; PRRC2A [HPRD, SPIKE; PMID 14667819, 16713569]; RBM4B [HPRD, SPIKE; PMID 16189514, 17145710]; TNPO1 [DIP, HINT, IntAct, Lit-BM-17; PMID 17435768]

Intercellular roles and location: intracellular